Causal activity model. Organism: Aspergillus niger CBS 513.88.

1. catalytic activity, enabled by otaA [author statement supported by traceable reference: PMID 27667988]
   input: acetyl-CoA [PMID 27667988]; malonyl-CoA [PMID 27667988]
   part of: ochratoxin A biosynthetic process [PMID 27667988]
   provides input for step 2 (otaC oxidoreductase activity) [author statement supported by traceable reference: 27667988]
2. oxidoreductase activity, enabled by otaC [author statement supported by traceable reference: PMID 27667988]
   part of: ochratoxin A biosynthetic process [PMID 27667988]
   provides input for step 3 (otaB non-ribosomal peptide synthetase activity) [author statement supported by traceable reference: 27667988]
3. non-ribosomal peptide synthetase activity, enabled by otaB [author statement supported by traceable reference: PMID 27667988]
   input: L-phenylalanine [PMID 27667988]
   part of: ochratoxin A biosynthetic process [PMID 27667988]
   provides input for step 4 (otaD catalytic activity) [author statement supported by traceable reference: 27667988]
4. catalytic activity, enabled by otaD [author statement supported by traceable reference: PMID 27667988]
   output: ochratoxin A [PMID 27667988]
   part of: ochratoxin A biosynthetic process [PMID 27667988]
5. carboxypeptidase activity, enabled by Am2 [direct assay: PMID 24947135]
   ochratoxin A => ochratoxin alpha [PMID 24947135]
   occurs in: extracellular region [PMID 24947135]
   part of: ochratoxin A catabolic process [PMID 24947135]

Gene products: Am2, otaA, otaB, otaC, otaD

Model: Ochratoxin A biosynthesis & catabolism (A. niger)